Organism: Homo sapiens
Source: DisGeNet, disease

Members (26):
ASXL1, ATRX, BMI1, CDKN2B, CFLAR, CTNNA1, DAPK1, DLK1, EPO, EZH2, GATA2, HFE, KRAS, LYL1, MYC, PLCB1, RUNX1, SAMD9, SF3B1, SMPD3, SPHK1, STAG2, TET2, TP53, U2AF1, ZRSR2

Category: Hematopoetic Myelodysplasia